Reaction: 4-(hydroxylamino)-N,N-dimethylaniline + 2-Phenylbutyraldehyde = N,N-dimethyl-4-nitrosoaniline + 2-Phenylbutan-1-ol
Mass and charge balanced.
Compounds:
- 4-(hydroxylamino)-N,N-dimethylaniline (MNXM2616; chebi:59991), C8H12N2O, charge 0, SMILES CN(C)C1=CC=C(NO)C=C1
- 2-Phenylbutyraldehyde (MNXM819678; sabiorkM:30060), C10H12O, charge 0, SMILES CCC(C=O)C1=CC=CC=C1
- N,N-dimethyl-4-nitrosoaniline (MNXM2697; chebi:59990), C8H10N2O, charge 0, SMILES CN(C)C1=CC=C(N=O)C=C1
- 2-Phenylbutan-1-ol (MNXM819677; sabiorkM:30059), C10H14O, charge 0, SMILES CCC(CO)C1=CC=CC=C1

The same reaction in each source database:
- SABIO-RK: N,N-Dimethyl-4-nitrosoaniline + 2-Phenylbutan-1-ol = 4-(Hydroxylamino)-N,N-dimethylaniline + 2-Phenylbutyraldehyde

Names: alcohol dehydrogenase (nicotinoprotein)
EC numbers: 1.1.99.36 (alcohol dehydrogenase (nicotinoprotein))
Source identifiers: SABIO-RK 14258
MetaNetX MNXR172148
